MNXR203970: reaction in the MetaNetX namespace

Reaction: (R)-3-Hydroxyoctadecanoyl-[acyl-carrier protein] (MNXM1563595) + NADP(+) (MNXM5) = 3-Oxooctadecanoyl-[acyl-carrier protein] (MNXM1563609) + NADPH (MNXM738702)
Not balanced or not checked.

The same reaction in each source database:
- VMH 3OAR180: Nicotinamide adenine dinucleotide phosphate - reduced + h + 3-Oxooctadecanoyl-[acyl-carrier protein] => Nicotinamide adenine dinucleotide phosphate + (R)-3-Hydroxyoctadecanoyl-[acyl-carrier protein]
